Organism: Rattus norvegicus
Source: PhosphoSitePlus regulatory sites

Modified sites with a known effect (3):
- K224 acetylation: PGGGLMGkFVLKASL | function: molecular association, regulation | process: transcription, induced | other binding: DNA (induced) | note: IL-6 transcription | PMID 30404815; 35046941
- T400 phosphorylation: RKRTATHtCDYAGCG | domain zf-C2H2 | function: molecular association, regulation | process: transcription, inhibited | protein binding: SP1 (disrupted) | PMID 22282354
- S469 phosphorylation: QKCDRAFsRSDHLAL | domain zf-C2H2 | function: molecular association, regulation | process: transcription, inhibited | protein binding: PPAR-gamma (induced) | PMID 22282354

Protein: Klf4 (KLF transcription factor 4)
Protein type: C2H2-type zinc finger protein; DNA-binding; Transcription factor
UniProt: Q923V7
